RPL10A: innate immunity interactions
Curated in InnateDB. Organism: Homo sapiens.

- RNF2 interacts with RPL10A (physical association). anti bait coimmunoprecipitation, epithelial cell, prostate gland, PMID 24457600; affinity chromatography technology, PMID 24457600
- ZNF707 interacts with RPL10A (physical association). anti tag coimmunoprecipitation, epithelial cell, embryonic kidney cell line, PMID 26186194
- ZRSR2 interacts with RPL10A (physical association). anti tag coimmunoprecipitation, epithelial cell, embryonic kidney cell line, PMID 26186194